Pathway: lipoteichoic acid biosynthesis
Organism: Streptococcus equi subsp. equi (strain 4047)

Class: Cell wall biogenesis

Member: D-alanine--D-alanyl carrier protein ligase, gene dltA (SEQ_1453), UniProt C0MBD6, EC 6.2.1.54
  holo-[D-alanyl-carrier protein] + D-alanine + ATP = D-alanyl-[D-alanyl-carrier protein] + AMP + diphosphate [RHEA:55132]
  Location: Cytoplasm
  Evidence for the pathway: by sequence model
Member: D-alanyl carrier protein, gene dltC (SEQ_1451), UniProt C0MBD4
  Location: Cytoplasm
  Function: Carrier protein involved in the D-alanylation of lipoteichoic acid (LTA). The loading of thioester-linked D-alanine onto DltC is catalyzed by D-alanine--D-alanyl carrier protein ligase DltA. The DltC-carried D-alanyl group is further transferred to cell membrane phosphatidylglycerol (PG) by forming an ester bond, probably catalyzed by DltD. D-alanylation of LTA plays an important role in modulating the properties of the cell wall in Gram-positive bacteria, influencing the net charge of the cell wall.
  Evidence for the pathway: by sequence model
